Organism: Mus musculus
Source: PhosphoSitePlus regulatory sites

Modified sites with a known effect (1):
- S158 phosphorylation: REGTRVQsVEQIREV | domain 2-Hacid_dh; 2-Hacid_dh_C | function: protein degradation; intracellular localization | process: transcription, induced | note: Unphosphorylated is stabilized in cytoplasm and nucleus. | PMID 26416879

Protein: Ctbp1 (C-terminal binding protein 1)
Protein type: Cell cycle regulation; EC 1.1.1.-; Nuclear receptor co-regulator; Oxidoreductase; Transcription, coactivator/corepressor
UniProt: O88712
